Proposed pathway of PNPase RNA synthesis and degradation
Template-Independent Enzymatic Oligonucleotide Synthesis (TiEOS): Its History, Prospects, and Challenges. Michael A. Jensen, et al. Biochemistry. ;57(12):1821-1832. PMC7995564, F2

Proposed pathway of PNPase RNA synthesis and degradation. From left to right, 5′ diphosphate ribonucleosides (pprN) drive the reaction toward PNPase catalysis of RNA (n monomers long), with the release of orthophosphate. At high concentrations, phosphate byproduct (p*) drives the reaction (right to left) toward phosphorolysis, degrading RNA into its 5′ diphosphate ribonucleoside monomers.
